ZDB-PUB-170526-4
Organism: Danio rerio
Type: Gene Ontology causal activity model
Gene products: tmem230a

Activities:
1. activity of tmem230a [author statement supported by traceable reference, mutant phenotype: PMID 28542953]
   is causally upstream of or within blood vessel endothelial cell differentiation [mutant phenotype: PMID 28542953]